terretonin biosynthetic gene cluster from Aspergillus terreus NIH2624 (MIBiG BGC0000682)

Organism: Aspergillus terreus NIH2624 (NCBI taxon 341663)
Biosynthetic class: terpene
Locus: CH476609.1, positions 364196-391519
Annotation: completeness unknown, quality questionable.

Compounds
- terretonin: C26H32O9, 488.2046 Da; SMILES C[C@]12CCC(=O)C(C1=C(C(=O)[C@@]3([C@@]2(CC(=C)[C@]4([C@H]3C(=O)O[C@@](C4=O)(C)C(=O)OC)C)O)C)O)(C)C; database ids pubchem:16196970

Genes, in cluster order
- ATEG_10077 (EAU29526.1): conserved hypothetical protein
- ATEG_10078 (EAU29527.1): conserved hypothetical protein. predicted role: biosynthetic, additional; domains ubiA
- ATEG_10079 (EAU29528.1): conserved hypothetical protein. predicted role: biosynthetic, additional; domains Pyr_redox_2
- ATEG_10080 (EAU29529.1): hypothetical protein. predicted role: biosynthetic; domain order PKS_KS(Iterative-KS) - PKS_AT - PKS_DH - PP-binding - cMT
- ATEG_10081 (EAU29530.1): conserved hypothetical protein
- ATEG_10082 (EAU29531.1): predicted protein
- ATEG_10083 (EAU29532.1): conserved hypothetical protein. predicted role: biosynthetic, additional; domains p450
- ATEG_10084 (EAU29533.1): predicted protein. predicted role: biosynthetic, additional; domains PhyH
- ATEG_10085 (EAU29534.1): hypothetical protein. predicted role: other
- ATEG_10086 (EAU29535.1): conserved hypothetical protein. predicted role: biosynthetic, additional

References: PMID 23116177, PMID 25671343, PMID 22782788